FAA4 (SGD:S000004860)
Organism: Saccharomyces cerevisiae S288C
Type: Gene Ontology causal activity model

Annotated activities:
- FAA4 has long-chain fatty acid-CoA ligase activity [genetic interaction: PMID 11477098]
- FAA4 acts in sphingoid long-chain base transport (input sphinganine; input sphingosine; input phytosphingosine) [genetic interaction: PMID 27136724]
- FAA4 acts in long-chain fatty acid import into cell [genetic interaction: PMID 12601005]
- FAA4 acts in long-chain fatty-acyl-CoA metabolic process [genetic interaction: PMID 11477098]
- FAA4 acts in long-chain fatty acid import into cell (input hexadecanoic acid) [genetic interaction: PMID 27136724]
Other statements:
- FAA4 (located in cytoplasm) [high throughput direct assay: PMID 11914276]
- FAA4 (located in cytoplasmic stress granule) [high throughput direct assay: PMID 26777405]
- FAA4 (located in lipid droplet) [direct assay: PMID 10515935]
- FAA4 (located in plasma membrane) [direct assay: PMID 27136724]